Myef2: innate immunity interactions
Curated in InnateDB. Organism: Mus musculus.

- Eed physically associates with Myef2 (physical association). coimmunoprecipitation, stem cell, embryo, PMID 24457600
- Sox2 physically associates with Myef2 gene (physical association). chromatin immunoprecipitation assay, squamous epithelial cell, squamous cell carcinoma cell, PMID 24909994